Parva (MGI:MGI:1931144)
GO-CAM causal activity model. Organism: Mus musculus.

Annotated activities:
- Parva has actin binding [PMID 11134073]
- Parva acts causally upstream of or within cell adhesion [PMID 11134073]
- Parva has protein binding; input Ilk [PMID 12432066]
- Parva has protein binding; input Lims1 [PMID 12432066]
Other statements:
- Parva (located in cytoplasm) [PMID 11171322]
- Parva (located in focal adhesion) [PMID 11134073]
- Parva (located in lamellipodium) [PMID 11171322]
- Parva (located in nucleus) [PMID 11171322]